Reaction class: C8x-C8y:*-C6a:C8x+C8x-C8x+C8x; O2b-O1a:P1b-*:C8y-C8y
KEGG reaction class RC01436 (atom-type changes at the reaction centre, the different atoms and the matched atoms)

Substrate-product pairs:
- 4-Hydroxybenzoate / Phenolic phosphate

Reactions:
- Phenolic phosphate + CO2 + H2O <=> 4-Hydroxybenzoate + Orthophosphate (R05603)

Pathways:
- Aminobenzoate degradation (rn00627)
- Microbial metabolism in diverse environments (rn01120)

Orthologs:
- phenyl-phosphate phosphatase/carboxylase subunit alpha [EC:4.1.1.123] (K25932)
- phenyl-phosphate phosphatase/carboxylase subunit beta [EC:4.1.1.123] (K25933)
- phenyl-phosphate phosphatase/carboxylase subunit gamma [EC:4.1.1.123] (K25934)
- phenyl-phosphate phosphatase/carboxylase subunit delta [EC:4.1.1.123] (K25935)
